Kinetic measurements of one enzymatic reaction
Lupinus luteus: acid phosphatase (EC 3.1.3.2). Source: Purification and characterization of acid phosphatase from yellow lupin (Lupinus luteus) seeds (PMID 9300805).
  - forward direction; tissue seed; rate law Michaelis-Menten; recombinant; pH 5.4, 30 °C; Km(D-Fructose 1,6-bisphosphate) 0.00023 ± 2e-05 M, Vmax/Km(D-Fructose 1,6-bisphosphate) 51.37 katal M^-1 g^-1, Vmax 0.01182 ± 0.0001667 katal g^-1

Reaction: H2O + D-Fructose 1,6-bisphosphate <-> Phosphate + D-Fructose monophosphate (SABIO-RK)
MetaNetX Reaction: MNXR129984